Phosphoribosylformylglycinamidine cyclo-ligase (gene PURM, UniProt Q5PNJ8, HMDBP13444); also called AIR synthase, AIRS, Phosphoribosyl-aminoimidazole synthetase

Organism: Salmonella enterica subsp. enterica serovar Paratyphi A str. ATCC 9150
EC: 6.3.3.1
Domains: AIRS (PF00586), AIRS_C (PF02769)

Pathways
Biosynthesis of secondary metabolites (map01110); IMP biosynthesis via de novo pathway; Purine metabolism (map00230)

Associated metabolites
Acetamidine

Gene Ontology
Biological process: 'de novo' IMP biosynthetic process
Cellular component: cytoplasm
Molecular function: ATP binding; phosphoribosylformylglycinamidine cyclo-ligase activity

References
PMID 15531882